Organism: Streptococcus pyogenes serotype M49 (strain NZ131)

Member: Beta-ketoacyl-[acyl-carrier-protein] synthase III, gene fabH (Spy49_1369c), UniProt B5XHY5, EC 2.3.1.180
  malonyl-[ACP] + acetyl-CoA + H(+) = 3-oxobutanoyl-[ACP] + CO2 + CoA [RHEA:12080]
  Location: Cytoplasm
  Function: Catalyzes the condensation reaction of fatty acid synthesis by the addition to an acyl acceptor of two carbons from malonyl-ACP. Catalyzes the first condensation reaction which initiates fatty acid synthesis and may therefore play a role in governing the total rate of fatty acid production. Possesses both acetoacetyl-ACP synthase and acetyl transacylase activities. Its substrate specificity determines the biosynthesis of branched-chain and/or straight-chain of fatty acids.
  Evidence for the pathway: by sequence model

Pathway: fatty acid biosynthesis (lipid metabolism) in Streptococcus pyogenes serotype M49 (strain NZ131).
